Regulator of nucleoside diphosphate kinase (rnk, b0610, UniProt P0AFW4)

Organism: Escherichia coli K-12 MG1655
General function: regulation of DNA-templated transcription, elongation
Specific function: May act as an anti-Gre factor. Regulates the level of the nucleoside diphosphate kinase Ndk.

Gene Ontology:
Function: biological regulation; DNA binding; regulation of DNA-templated transcription, elongation